# TC 2.C: Ion-gradient-driven energizers

Ion gradient-driven energizers. Normally, outer membrane porins (1.B) of Gram-negative bacteria catalyze passive transport of solutes across the membrane, but coupled to eeenergizers,, they may accumulate their substrates in the periplasm against large concentration gradients. These energizers use the proton motive force (pmf) across the cytoplasmic membrane, probably by allowing the electrophoretic transport of protons, and conveying conformational change to the outer membrane receptor/porins. Homologous energizers drive bacterial flagellar motility. The mechanism is poorly understood, but these energizers undoubtedly couple proton H+ or sodium Na+ fluxes through themselves to the energized process

2.C.1  The TonB-ExbB-ExbD/TolA-TolQ-TolR Outer Membrane Receptor Energizers and Stabilizers (TonB/TolA) Family